# 3-(2-cyanopropan-2-yl)-N-[4-methyl-3-[(3-methyl-4-oxo-6-quinazolinyl)amino]phenyl]benzamide
Type: chemical
Organism: Homo sapiens
Identifier: CHEBI:91354

Targets:
3-(2-cyanopropan-2-yl)-N-[4-methyl-3-[(3-methyl-4-oxo-6-quinazolinyl)amino]phenyl]benzamide (chemical) down-regulates RAF1 by chemical inhibition. Other